# Kagami-Ogata syndrome
KEGG disease H01801
Also called: Paternal uniparental disomy 14
Category: Chromosomal abnormality

Paternal uniparental disomy 14 syndrome is characterized by characteristic face, a small bell-shaped thorax with coat-hanger appearance of the ribs, abdominal wall defects, placentomegaly and polyhydramnios. Human chromosome 14q32.2 carries a cluster of imprinted genes including paternally expressed genes (PEGs) such as DLK1 and RTL1 and maternally expressed genes (MEGs) such as MEG3, RTL1as (RTL1 antisense) and MEG8, together with the intergenic differentially methylated region (IG-DMR) and the MEG3-DMR. It has been reported that epimutations (hypermethylations) and microdeletions affecting the IG-DMR and/or the MEG3-DMR, result in paternal uniparental disomy 14 like phenotype. Recently, the name 'Kagami-Ogata syndrome' has been approved for this clinically recognizable disorder.

Classification:
* Human diseases in ICD-11 classification > 20 Developmental anomalies > Chromosomal anomalies, excluding gene mutations > LD45  Uniparental disomies

Cross-references:
* ICD-11: LD45.1
* MeSH: C536471
* OMIM: 608149

References:
* Kagami M et al. Deletions and epimutations affecting the human 14q32.2 imprinted region in individuals with paternal and maternal upd(14)-like phenotypes. Nat Genet 40:237-42 (2008) doi:10.1038/ng.2007.56
* Ogata T and Kagami M. Kagami-Ogata syndrome: a clinically recognizable upd(14)pat and related disorder affecting the chromosome 14q32.2 imprinted region. J Hum Genet 61:87-94 (2016) doi:10.1038/jhg.2015.113
* Corsello G et al. Paternal uniparental disomy chromosome 14-like syndrome due a maternal de novo 160 kb deletion at the 14q32.2 region not encompassing the IG- and the MEG3-DMRs: Patient report and genotype-phenotype correlation. Am J Med Genet A 167A:3130-8 (2015) doi:10.1002/ajmg.a.37293
